N-acetylmuramate degradation in Escherichia coli O17:K52:H18 (strain UMN026 / ExPEC)

Class: Amino-sugar metabolism

Member: N-acetylmuramic acid 6-phosphate etherase, gene murQ (ECUMN_2749), UniProt B7N618, EC 4.2.1.126
  N-acetyl-D-muramate 6-phosphate + H2O = N-acetyl-D-glucosamine 6-phosphate + (R)-lactate [RHEA:26410]
  Evidence for the pathway: by sequence model
Regulator: HTH-type transcriptional regulator MurR, gene murR (ECUMN_2748), UniProt B7N617
  Function: Represses the expression of the murPQ operon involved in the uptake and degradation of N-acetylmuramic acid (MurNAc). Binds to two adjacent inverted repeats within the operator region. MurNAc 6-phosphate, the substrate of MurQ, is the specific inducer that weakens binding of MurR to the operator.
